5-Methylbarbiturate (cpd12692) in ModelSEED biochemistry

formula C5H6N2O3, charge 0, mass 142.0; SMILES Cc1c(O)[nH]c(=O)[nH]c1=O; InChIKey INCRRYKLCCVPJD-UHFFFAOYSA-N

Synonyms: 5-Methylbarbituric acid; 5-methyl-2,4,6-trioxohexahydropyrimidin-5-ide; 5-methyl-barbiturate

KEGG C05281; MetaCyc 5-METHYL-BARBITURATE; ChEBI 58571

Formed in:
- H2O + Thymine + A <=> AH2 + 5-Methylbarbiturate (rxn05999, EC 1.17.99.4)
- H2O + Thymine + Acceptor <=> H+ + 5-Methylbarbiturate + Donor-H2 (rxn25053, EC 1.17.99.4)
- H2O + Thymine + Sulfur-Acceptors <=> 2 H+ + 5-Methylbarbiturate + Donor-H2 (rxn48837)
Consumed in:
- H2O + 5-Methylbarbiturate => Urea + Methylmalonate (rxn06512, EC 3.5.2.1)
- 2 H2O + 5-Methylbarbiturate => 2 H+ + Urea + Methylmalonate (rxn11578, EC 3.5.2.1)